MNXR105891: Y+LAT2 Utilized transport

Reaction: L-histidine (MNXM1107769) [side 1] + L-threonine (MNXM142) [side 2] + Na(+) (MNXM27) [side 2] = L-histidine (MNXM1107769) [side 2] + L-threonine (MNXM142) [side 1] + Na(+) (MNXM27) [side 1]
Mass and charge balanced. Transport between compartments.
Compounds:
- L-histidine (MNXM1107769; chebi:57595), C6H9N3O2, charge 0, SMILES [NH3+][C@@H](CC1=CNC=N1)C(=O)[O-]
- L-threonine (MNXM142; chebi:57926), C4H9NO3, charge 0, SMILES C[C@@H](O)[C@H]([NH3+])C(=O)[O-]
- Na(+) (MNXM27; chebi:29101), Na, charge 1, SMILES [Na+]

The same reaction in each source database:
- BiGG r1980 (Y+LAT2 Utilized transport): Sodium [cytosol] + L-Threonine [cytosol] + L-Histidine [extracellular] = L-Histidine [cytosol] + Sodium [extracellular] + L-Threonine [extracellular]
- VMH r1980: Sodium [extracellular] + L-threonine [extracellular] + L-histidine [cytosol] => Sodium [cytosol] + L-threonine [cytosol] + L-histidine [extracellular]
